Relations of Homo sapiens ALDH5A1 in PathBank, through Pathway Commons
The pairs below are inferred automatically from reactions and complexes. Any citations are for those, not for the pair itself.

ALDH5A1 catalyses a step that precedes the step catalysed by OXCT1.